# SPMIP9
Organism: Homo sapiens
Identifier: Q96LM6
Protein name: Protein SPMIP9

Regulation collected from pathway and interaction resources:
- E2F4 (Transcription factor E2F4) regulates transcription of SPMIP9 [HTRIdb; PMID 17531812]
- Binding partners, no direction known: DAZAP2 [HuRI, IntAct; PMID 25416956, 31515488, 32296183]; KRTAP6-2 [HuRI, IntAct; PMID 32296183]; MAGEA11 [HPRD, SPIKE; PMID 16189514]; RBPMS [HPRD, HuRI, IntAct, SPIKE; PMID 16189514, 25416956]; TRIP13 [HPRD, HuRI, IntAct, SPIKE; PMID 16189514, 25416956, 32296183]

Intercellular roles and location: intracellular